Reactions and enzymes of one metabolic pathway
1. GDP-beta-L-galactose + alpha-D-glucopyranose 1-phosphate = GDP-alpha-D-glucose + beta-L-galactose 1-phosphate
   enzyme: GDP-L-galactose/GDP-D-glucose: hexose 1-phosphate guanylyltransferase (EC 2.7.7.69) [Arabidopsis thaliana VTC2, VTC5]
   note: natural substrates
   ids: MetaCyc RXN4FS-13
2. GDP-alpha-D-glucose = GDP-alpha-D-mannose
   enzyme:  (EC 5.1.3)
   note: natural substrates
   ids: MetaCyc RXN4FS-14
3. GDP-alpha-D-mannose = GDP-beta-L-galactose
   enzyme: GDP-mannose 3,5-epimerase (EC 5.1.3.18) [Arabidopsis thaliana At5g28840]
   note: natural substrates
   ids: KEGG R00889; MetaCyc RXN-7772; SABIO-RK 9255; BRENDA BR193,BS934
Gene names in square brackets are Swiss-Prot proteins with that EC number.

Pathway: extended VTC2 cycle (MetaCyc pathway; reactions matched in BKMS-react)